glutarate-semialdehyde dehydrogenase
Rhea reaction RHEA:57832

Enzyme classification: EC 1.2.1.20, glutarate-semialdehyde dehydrogenase
Equation: 5-oxopentanoate + NADP(+) + H2O = glutarate + NADPH + 2 H(+)
Left side:
- 5-oxopentanoate: CHEBI:16120; formula C5H7O3, charge -1; SMILES O=CCCCC(=O)[O-]
- NADP(+) [NADP(3−)]: CHEBI:58349; formula C21H25N7O17P3, charge -3; SMILES NC(=O)c1ccc[n+]([C@@H]2O[C@H](COP(=O)([O-])OP(=O)([O-])OC[C@H]3O[C@@H](n4cnc5c(N)ncnc54)[C@H](OP(=O)([O-])[O-])[C@@H]3O)[C@@H](O)[C@H]2O)c1
- H2O [water]: CHEBI:15377; formula H2O, charge 0; SMILES O
Right side:
- glutarate [glutarate(2−)]: CHEBI:30921; formula C5H6O4, charge -2; SMILES O=C([O-])CCCC(=O)[O-]
- NADPH [NADPH(4−)]: CHEBI:57783; formula C21H26N7O17P3, charge -4; SMILES NC(=O)C1=CN([C@@H]2O[C@H](COP(=O)([O-])OP(=O)([O-])OC[C@H]3O[C@@H](n4cnc5c(N)ncnc54)[C@H](OP(=O)([O-])[O-])[C@@H]3O)[C@@H](O)[C@H]2O)C=CC1
- 2 x H(+) [hydron]: CHEBI:15378; formula H, charge 1; SMILES [H+]
Reaction SMILES (left to right): [H]C(=O)CCCC(=O)[O-].NC(=O)C1=CC=C[N+]([C@@H]2O[C@H](COP(=O)([O-])OP(=O)([O-])OC[C@H]3O[C@@H](N4C=NC5=C4N=CN=C5N)[C@H](OP(=O)([O-])[O-])[C@@H]3O)[C@@H](O)[C@H]2O)=C1.[H]O[H]>>O=C([O-])CCCC(=O)[O-].NC(=O)C1=CN([C@@H]2O[C@H](COP(=O)([O-])OP(=O)([O-])OC[C@H]3O[C@@H](N4C=NC5=C4N=CN=C5N)[C@H](OP(=O)([O-])[O-])[C@@H]3O)[C@@H](O)[C@H]2O)C=CC1.[H+].[H+]
Status: approved, chemically balanced.
Gene Ontology function: GO:0102810 glutarate-semialdehyde dehydrogenase (NADP+) activity
Cross-references: MetaCyc RXN-8182; KEGG R10982
Specific form of: an aldehyde + NADP(+) + H2O = a carboxylate + NADPH + 2 H(+) (RHEA:11888)

Enzymes curated in Swiss-Prot (3 proteins, 3 organisms):
- Escherichia coli (strain K12): gabD, Succinate-semialdehyde dehydrogenase [NADP(+)] GabD (P25526; physiological direction left-to-right; experimental; PMID:30498244)
- Pseudomonas aeruginosa (strain ATCC 15692 / DSM 22644 / CIP 104116 / JCM 14847 / LMG 12228 / 1C / PRS 101 / PAO1): davD, Glutarate-semialdehyde dehydrogenase (Q9I6M5; experimental; PMID:17388807)
- Pseudomonas putida (strain ATCC 47054 / DSM 6125 / CFBP 8728 / NCIMB 11950 / KT2440): davD, Glutarate-semialdehyde dehydrogenase (Q88RC0; by similarity)

Literature: PMID:914857, PMID:405455, PMID:17388807
